Pathway: 7-cyano-7-deazaguanine biosynthesis
Organism: Pseudomonas putida (strain W619)

Class: Purine metabolism

Member: 7-cyano-7-deazaguanine synthase, gene queC (PputW619_3989), UniProt B1JD61, EC 6.3.4.20
  7-carboxy-7-carbaguanine + NH4(+) + 2 ATP => 7-cyano-7-carbaguanine + 2 AMP + 2 diphosphate + 2 H(+) [RHEA:27982]
  7-carboxy-7-carbaguanine + ATP + H(+) => 7-carboxyadenylyl-7-carbaguanine + diphosphate [RHEA:85175]
  7-carboxyadenylyl-7-carbaguanine + NH4(+) => 7-amido-7-carbaguanine + AMP + 2 H(+) [RHEA:85179]
  7-amido-7-carbaguanine + ATP => 7-iminomethyladenylyl-7-carbaguanine + diphosphate [RHEA:85183]
  7-iminomethyladenylyl-7-carbaguanine => 7-cyano-7-carbaguanine + AMP + H(+) [RHEA:85187]
  Cofactors: Zn(2+)
  Evidence for the pathway: by sequence model
